CPD-187 (cpd24357) in ModelSEED biochemistry

formula C6H6O6, charge -2, mass 176.0; SMILES CC(O)(CC(=O)C(=O)[O-])C(=O)[O-]; InChIKey YRWAMSXHYBBHFL-UHFFFAOYSA-L

Synonyms: 4-hydroxy-4-carboxy-2-oxovalerate; 4-hydroxy-4-methyl-2-ketoglutarate; HMG

MetaCyc CPD-187

Formed in:
- H2O + 4-Methylene-2-oxoglutarate <=> CPD-187 (rxn20664)
Consumed in:
- CPD-187 <=> 2 Pyruvate (rxn18929, EC 4.1.3.17)
- CPD-187 + L-Amino-Acids <=> 2-Oxo-carboxylates + (2S,4S)-4-amino-2-hydroxy-2-methylpentanedioic acid (rxn41307)